Organism: Homo sapiens

Regulation collected from pathway and interaction resources:
- E2F4 (Transcription factor E2F4) regulates transcription of [this gene product] [HTRIdb; PMID 17531812]
- STAT6 (Signal transducer and activator of transcription 6) regulates transcription of [this gene product] [PAZAR; PMID 21828071]

Intercellular roles and location: intracellular

Target: IFT46
Identifier: Q9NQC8
Protein name: Intraflagellar transport protein 46 homolog